MNXR175876: phosphatidylinositol-4-phosphate 4-phosphatase

Reaction: L-1-phosphatidyl-inositols (MNXM1105988) + phosphate (MNXM9) = CPD-1108 (MNXM727360) + H2O (WATER)
Mass and charge balanced.
Compounds:
- L-1-phosphatidyl-inositols (MNXM1105988; seedM:cpd27343), C11H16O13P*2, charge -1, SMILES [*]C(=O)OC[C@H](COP(=O)([O-])O[C@@H]1[C@H](O)[C@H](O)[C@@H](O)[C@H](O)[C@H]1O)OC([*])=O
- phosphate (MNXM9; chebi:43474), HO4P, charge -2, SMILES [H]OP(=O)([O-])[O-]
- CPD-1108 (MNXM727360; seedM:cpd22880), C11H15O16P2*2, charge -3, SMILES [*]C(=O)OC[C@H](COP(=O)([O-])O[C@H]1[C@H](O)[C@@H](O)[C@H](OP(=O)([O-])[O-])[C@@H](O)[C@H]1O)OC([*])=O
- H2O (WATER; mnx:WATER), H2O, charge 0, SMILES [H]O[H]
EC numbers: 3.1.3.-

The same reaction in each source database:
- ModelSEED rxn21262 (phosphatidylinositol-4-phosphate 4-phosphatase; RXN-10961.c): H2O + CPD-1108 = Phosphate + L-1-phosphatidyl-inositols
- ModelSEED rxn21263 (phosphatidylinositol-4-phosphate 4-phosphatase; RXN-10961.g): H2O + CPD-1108 = Phosphate + L-1-phosphatidyl-inositols
- ModelSEED rxn21264 (phosphatidylinositol-4-phosphate 4-phosphatase; RXN-10961.r): H2O + CPD-1108 = Phosphate + L-1-phosphatidyl-inositols
